Reaction: (2E)-3-[(3aS,4S,5R,7aS)-5-Hydroxy-7a-methyl-1-oxooctahydro-1H-inden-4-yl]prop-2-enoyl-CoA + H2O <=> 3-[(3aS,4S,5R,7aS)-5-Hydroxy-7a-methyl-1-oxooctahydro-1H-inden-4-yl]-3-hydroxypropanoyl-CoA
KEGG reaction R13477

## Equation
(2E)-3-[(3aS,4S,5R,7aS)-5-Hydroxy-7a-methyl-1-oxooctahydro-1H-inden-4-yl]prop-2-enoyl-CoA + H2O <=> 3-[(3aS,4S,5R,7aS)-5-Hydroxy-7a-methyl-1-oxooctahydro-1H-inden-4-yl]-3-hydroxypropanoyl-CoA

## Compounds
H2O (C00001, H2O)
(2E)-3-[(3aS,4S,5R,7aS)-5-Hydroxy-7a-methyl-1-oxooctahydro-1H-inden-4-yl]prop-2-enoyl-CoA (C23004, C34H52N7O19P3S)
3-[(3aS,4S,5R,7aS)-5-Hydroxy-7a-methyl-1-oxooctahydro-1H-inden-4-yl]-3-hydroxypropanoyl-CoA (C23005, C34H54N7O20P3S)

## Substrate-product pairs
(2E)-3-[(3aS,4S,5R,7aS)-5-Hydroxy-7a-methyl-1-oxooctahydro-1H-inden-4-yl]prop-2-enoyl-CoA / 3-[(3aS,4S,5R,7aS)-5-Hydroxy-7a-methyl-1-oxooctahydro-1H-inden-4-yl]-3-hydroxypropanoyl-CoA (RC03597)

## Pathways
Steroid degradation (map00984)
Microbial metabolism in diverse environments (map01120)

## Enzymes
(EC 4.2.1.-)

## Orthologs
enoyl-CoA hydratase (scdD, K28224)

## Comment
enoyl-CoA hydratase

## References
Olivera ER and Luengo JM. Steroids as Environmental Compounds Recalcitrant to Degradation: Genetic Mechanisms of Bacterial Biodegradation Pathways. Genes (Basel) 10:512 (2019) PMID:31284586
